Caption: In this model, expression of the hyperactive STE11ΔN467 allele (red box) induces activation of the canonical Cek1 MAPK pathway (Ste11-Hst7-Cek1) and activates the downstream transcription factor Cph1. Cph1 activation in turn induces increased ß(1,3)-glucan exposure through regulated expression of genes within its regulon, and mediates a positive feedback loop into the pathway to further hyperactivate the upstream MAPK Cek1 and increase its transcriptional output. Simultaneously, Cph1 activation causes an upregulation in the transcript levels of the cell wall sensor DFI1, which is then stimulated as a result of hyperactivation of the Cek1 MAPK pathway and initiates signaling in a parallel, unidentified, pathway that is also necessary to achieve the full levels of unmasking during STE11ΔN467 expression.
Paper: Activation of Cph1 causes ß(1,3)-glucan unmasking in Candida albicans and attenuates virulence in mice in a neutrophil-dependent manner. Andrew S. Wagner, et al. PLoS Pathog. 2021 Aug;17(8):e1009839. PMC8423308, F9
Pathway figure: Hyperactive STE11ΔN467 induced unmasking
